# 12,18-Didecarboxysiroheme
KEGG compound C21835

Properties:
  Formula: C40H44FeN4O12
  Exact mass: 828.2305
  Mol weight: 828.64

Reactions:
  Siroheme <=> 12,18-Didecarboxysiroheme + 2 CO2 (R12000, EC 4.1.1.111)
  12,18-Didecarboxysiroheme <=> Fe-coproporphyrin III (R12001)
  12,18-Didecarboxysiroheme <=> Dihydro-heme d1 (R12697)

Pathways:
  Porphyrin metabolism (map00860)
  Metabolic pathways (map01100)
  Biosynthesis of secondary metabolites (map01110)
  Biosynthesis of cofactors (map01240)

Modules:
  Heme biosynthesis, archaea, siroheme => heme (M00847)
